Curated chemical-gene interactions, Comparative Toxicogenomics Database
Organism: organism not stated

Interactions in context:
- MAOA protein results in increased degradation of the compound (PMID 10206825)

Compound: Biogenic Monoamines (MeSH D015306)
